Reaction class: C1z-C5a:O2x-*:C1a+C1x+O7x-C1a+C1b+O5a; C7x-C7x:O7x+*-*+O7x:C1x+O6a-C1x+O6a; O2x-O7x:C1z+*-*+C7x:C1z-C1z; O7x-O5a:C7x-*:C1z-C5a
KEGG reaction class RC02121 (atom-type changes at the reaction centre, the different atoms and the matched atoms)

Substrate-product pairs:
  1,6,6-Trimethyl-2,7-dioxabicyclo[3.2.2]nonan-3-one / 4,5-Dihydro-5,5-dimethyl-4-(3-oxobutyl)furan-2(3H)-one

Reactions:
  1,6,6-Trimethyl-2,7-dioxabicyclo[3.2.2]nonan-3-one <=> 4,5-Dihydro-5,5-dimethyl-4-(3-oxobutyl)furan-2(3H)-one (R04578)
